Organism: Pseudomonas aeruginosa PAO1
Source: PAMDB

Proteins
guanidinobutyrase agmatinase, agmatine ureohydrolase, AUH, proclavaminate amidino hydrolase, proclavaminic acid amidino hydrolase, PAH; 4-guanidinobutanoate amidinohydrolase (gbuA, PA1421); Biosynthetic arginine decarboxylase (speA, PA4839); 3-guanidinopropionase proclavaminic acid amidino hydrolase, PAH; proclavaminate amidino hydrolase; AUH; agmatine ureohydrolase (gpuA, PA0288)

Metabolites
Hydrogen ion; Water; Carbon dioxide; Urea; putrescine; agmatine; L-arginine

Pathway: putrescine biosynthesis I (PWY-40)